EC 2.1.1.200: tRNA (cytidine32/uridine32-2'-O)-methyltransferase (BRENDA)
Reaction: S-adenosyl-L-methionine + cytidine32 in tRNA = S-adenosyl-L-homocysteine + 2'-O-methylcytidine32 in tRNA
Class: Transferases > Transferring one-carbon groups > Methyltransferases
Synonyms: Saci_0621, TrMet(Xm32), TrmJ, tRNA:Cm32/Um32 methyltransferase, YfhQ

Protein in Escherichia coli: trmJ (P0AE01) [Purta 2006, Liu 2015]
Natural substrates and products in Escherichia coli: S-adenosyl-L-methionine + cytidine32 in tRNA -> S-adenosyl-L-homocysteine + 2'-O-methylcytidine32 in tRNA (presence of 2'-O-methylated cytidine at position 32 in tRNAfMet1(CAU), tRNAfMet2(CAU), tRNASer1(UGA), and tRNATrp1(CCA). In Escherichia coli YfhQ is the only methyltransferase responsible for the formation of Cm32 in tRNA) [Purta 2006]; S-adenosyl-L-methionine + uridine32 in tRNA -> S-adenosyl-L-homocysteine + 2'-O-methyluridine32 in tRNA (presence of 2'-O-methylated uridine in position 32 of the anticodon loop in tRNAGln1(UUG) and tRNAGln2(CUG)) [Purta 2006]; bacterial TrmJs recognize substrate tRNAs and specifically catalyze a 2'-O modification at ribose 32. All six Escherichia coli tRNAs with 2'-O-methylated nucleosides at position 32 are substrates of EcTrmJ. The elbow region of tRNA, but not the amino acid acceptor stem, is needed for the methylation reaction. tRNA recognition by EcTrmJ involves the cooperative influences of conserved residues from both the SPOUT and extensional domains, and this process is regulated by the flexible hinge region that connects these two domains [Liu 2015]; S-adenosyl-L-methionine + nucleoside32 in tRNA -> S-adenosyl-L-homocysteine + 2'-O-methylnucleoside32 in tRNA [Liu 2015]
Substrates and products in Escherichia coli: no methylation of cytosine 34 in tRNALeu(CAA) [Purta 2006]; S-adenosyl-L-methionine + cytidine32 in tRNA -> S-adenosyl-L-homocysteine + 2'-O-methylcytidine32 in tRNA (2'-O-methylation of cytidine34 in tRNAGln2(CUG). Total crude tRNA extracted from the wild-type strain MC1061 was not a substrate for the purified YfhQ enzyme, while tRNA from the yfhQ K.O. strain is an excellent substrate for this enzyme) [Purta 2006]; S-adenosyl-L-methionine + uridine32 in tRNA -> S-adenosyl-L-homocysteine + 2'-O-methyluridine32 in tRNA (2'-O-methylation of uridine34 tRNASer1(UGA). Total crude tRNA extracted from the wild-type strain MC1061 was not a substrate for the purified YfhQ enzyme, while tRNA from the yfhQ K.O. strain is an excellent substrate for this enzyme) [Purta 2006]; S-adenosyl-L-methionine + nucleoside32 in EctRNAfMet1(CAU) -> S-adenosyl-L-homocysteine + 2'-O-methylnucleoside32 in EctRNAfMet1(CAU) [Liu 2015]; S-adenosyl-L-methionine + nucleoside32 in EctRNAfMet2(CAU) -> S-adenosyl-L-homocysteine + 2'-O-methylnucleoside32 in EctRNAfMet2(CAU) [Liu 2015]; S-adenosyl-L-methionine + nucleoside32 in EctRNAGln1(UUG) -> S-adenosyl-L-homocysteine + 2'-O-methylnucleoside32 in EctRNAGln1(UUG) [Liu 2015]; S-adenosyl-L-methionine + nucleoside32 in EctRNAGln2(CUG) -> S-adenosyl-L-homocysteine + 2'-O-methylnucleoside32 in EctRNAGln2(CUG) [Liu 2015]; S-adenosyl-L-methionine + nucleoside32 in EctRNASer1(UGA) -> S-adenosyl-L-homocysteine + 2'-O-methylnucleoside32 in EctRNASer1(UGA) [Liu 2015]; S-adenosyl-L-methionine + nucleoside32 in EctRNATrp1(CCA) -> S-adenosyl-L-homocysteine + 2'-O-methylnucleoside32 in EctRNATrp1(CCA) [Liu 2015]
Cofactors in Escherichia coli: S-adenosyl-L-methionine [Liu 2015]
Metals and ions in Escherichia coli: Mg2+ (required) [Liu 2015]
KM in Escherichia coli: 0.00067 mM for nucleoside32 in EctRNAfMet1(CAU) (pH 9.0, 37°C, recombinant wild-type enzyme) [Liu 2015]; 0.00081 mM for nucleoside32 in EctRNAfMet2(CAU) (pH 9.0, 37°C, recombinant wild-type enzyme) [Liu 2015]; 0.00094 mM for nucleoside32 in EctRNATrp1(CCA) (pH 9.0, 37°C, recombinant wild-type enzyme) [Liu 2015]; 0.00579 mM for nucleoside32 in EctRNAGln2(CUG) (pH 9.0, 37°C, recombinant wild-type enzyme) [Liu 2015]; 0.00988 mM for nucleoside32 in EctRNAGln1(UUG) (pH 9.0, 37°C, recombinant wild-type enzyme) [Liu 2015]; 0.01182 mM for nucleoside32 in EctRNASer1(UGA) (pH 9.0, 37°C, recombinant wild-type enzyme) [Liu 2015]
kcat in Escherichia coli: 0.02 s-1 for nucleoside32 in EctRNAGln1(UUG) (pH 9.0, 37°C, recombinant wild-type enzyme) [Liu 2015]; 0.0218 s-1 for nucleoside32 in EctRNATrp1(CCA) (pH 9.0, 37°C, recombinant wild-type enzyme) [Liu 2015]; 0.0235 s-1 for nucleoside32 in EctRNAGln2(CUG) (pH 9.0, 37°C, recombinant wild-type enzyme) [Liu 2015]; 0.0237 s-1 for nucleoside32 in EctRNAfMet2(CAU) (pH 9.0, 37°C, recombinant wild-type enzyme) [Liu 2015]; 0.0253 s-1 for nucleoside32 in EctRNAfMet1(CAU) (pH 9.0, 37°C, recombinant wild-type enzyme) [Liu 2015]; 0.0383 s-1 for nucleoside32 in EctRNASer1(UGA) (pH 9.0, 37°C, recombinant wild-type enzyme) [Liu 2015]
Function in Escherichia coli: evolution (TrmJ proteins from the SPOUT methyltransferase superfamily are tRNA Xm32 modification enzymes that occur in bacteria and archaea. Unlike archaeal TrmJ, bacterial TrmJ require full-length tRNA molecules as substrates) [Liu 2015]; physiological function (methylation of ribose moieties in tRNA is frequent, especially at position 32 where it is commonplace in all three domains of life) [Liu 2015]
Variants in Escherichia coli: E225A (site-directed mutagenesis, inactive mutant) [Liu 2015]; F199A (site-directed mutagenesis, the mutant shows highly reduced activity compared to the wild-type enzyme) [Liu 2015]; G231A (site-directed mutagenesis, inactive mutant) [Liu 2015]; I228A (site-directed mutagenesis, the mutant shows highly reduced activity compared to the wild-type enzyme) [Liu 2015]; L229A (site-directed mutagenesis, inactive mutant) [Liu 2015]; generation of several partial deletion mutants of TrmJ, including single site mutants, DELTA2 (deleted residues 171-172), DELTA4 (deleted residues 171-174), DELTA7 (deleted residues 169-175), DELTA10 (deleted residues 167-176), DELTA12 (deleted residues 166-177), NTD (residues 1-170) and CTD (residues 171-246) [Liu 2015]
Subunits in Escherichia coli: dimer (2 * 29168, calculated from sequence) [Purta 2006]; dimer (2 * 30000, SDS-PAGE in presence of 7.5% 2-mercaptoethanol) [Purta 2006]; the dimerization of C-terminal domain is important for the catalytic activity of EcTrmJ [Liu 2015]
Molecular weight in Escherichia coli: 29168 Da (2 * 29168, calculated from sequence) [Purta 2006]; 30000 Da (2 * 30000, SDS-PAGE in presence of 7.5% 2-mercaptoethanol) [Purta 2006]; 58000 Da (gel filtration) [Purta 2006]
pH optimum in Escherichia coli: 9 (assay at) [Liu 2015]
Temperature optimum in Escherichia coli: 37 °C (assay at) [Liu 2015]
Crystal structure in Escherichia coli: purified recombinant C-terminally His6-tagged wild-type enzyme, hanging drop vapour diffusion method, mixing of 10 mg/ml of protein 20 mM Tris-HCl, pH 7.5, 100 mM NaCl, 10 mM MgCl2, and 2 mM S-adenosyl-L-homocysteine, with 3.6 M NaCl and 0.1 M HEPES, pH 8.2, 20°C, 2 months, X-ray diffraction structure determination and analysis, full-length EcTrmJ forms an unusual dimer in the asymmetric unit, with both the catalytic SPOUT domain and C-terminal extension forming separate dimeric associations in the crystal structure, molecular replacement [Liu 2015]
Cloning in Escherichia coli: recombinant expression of C-terminally His6-tagged wild-type enzyme and deletion mutants in Escherichia coli strain BL21(DE3) [Liu 2015]
Purification in Escherichia coli: recombinant C-terminally His6-tagged wild-type enzyme and deletion mutants from Escherichia coli strain BL21(DE3) by nickel affinity chromatography and gel filtration [Liu 2015]
Names used in Escherichia coli: TrMet(Xm32) [Purta 2006]; TrmJ [Purta 2006, Liu 2015]; tRNA:Cm32/Um32 methyltransferase [Purta 2006]; YfhQ [Purta 2006]

Protein in Pseudomonas aeruginosa: trmJ (A0A0H2ZF87) [Jaroensuk 2016]
Natural substrates and products in Pseudomonas aeruginosa: S-adenosyl-L-methionine + cytidine32 in tRNA -> S-adenosyl-L-homocysteine + 2'-O-methylcytidine32 in tRNA [Jaroensuk 2016]
Substrates and products in Pseudomonas aeruginosa: PA14 TrmJ catalyzes 2'-O-methylation of C, U and A at position 32 in the tRNA anticodon loop. tRNA substrates for reaction with PA14 TrmJ are prepared by in vitro T7 transcription. Substrate specificity, overview. No or poor activity with tRNASer(UGA) and tRNAHis(GUG). Structure analysis of TrmJ-NTD tRNA binding [Jaroensuk 2016]; S-adenosyl-L-methionine + adenine32 in tRNAPro(GGG) -> S-adenosyl-L-homocysteine + 2'-O-methyladenine32 in tRNAPro(GGG) (tRNAPro(GGG) is the most efficient substrate, with methyladenine formation an order of magnitude higher than methyluridine or methylcytidine in other substrates) [Jaroensuk 2016]; S-adenosyl-L-methionine + cytidine32 in tRNAMet(CAU) -> S-adenosyl-L-homocysteine + 2'-O-methylcytisine32 in tRNA [Jaroensuk 2016]; S-adenosyl-L-methionine + cytidine32 in tRNATrp(CCA) -> S-adenosyl-L-homocysteine + 2'-O-methylcytidine32 in tRNATrp(CCA) [Jaroensuk 2016]; S-adenosyl-L-methionine + uridine32 in tRNAGln(UUG) -> S-adenosyl-L-homocysteine + 2'-O-methyluridine32 in tRNAGln(UUG) [Jaroensuk 2016]; S-adenosyl-L-methionine + uridine32 in tRNAPro(CGG) -> S-adenosyl-L-homocysteine + 2'-O-methyluridine32 in tRNAPro(CGG) [Jaroensuk 2016]; S-adenosyl-L-methionine + uridine32 in tRNAPro(UGG) -> S-adenosyl-L-homocysteine + 2'-O-methyluridine32 in tRNAPro(UGG) [Jaroensuk 2016]
Cofactors in Pseudomonas aeruginosa: S-adenosyl-L-methionine (SAM) [Jaroensuk 2016]
Metals and ions in Pseudomonas aeruginosa: Mg2+ (required) [Jaroensuk 2016]
Inhibitors (-) in Pseudomonas aeruginosa: sinefungin (SAM analogue, enzyme binding structure analysis from complex crystal structure, structure of TrmJ-NTD bound to sinefungin, overview) [Jaroensuk 2016]
Function in Pseudomonas aeruginosa: evolution (PA14 14690 possesses the conserved region of TrmJ-specific motif, a consensus TXARXR sequence (residues 79-84). This motif has been shown to be critical for binding of SAM/SAH and tRNA. PA14 14690 also contains a conserved Arg at position 23, which is proposed to be involved in its catalytic activity. Another catalytic residue, the Tyr at position 141, is replaced by Phe. In addition to Arg positions 82 and 84 in the TrmJ-specific motif, PA14 14690 also contains more key conserved tRNA binding residues including arginine at positions 100, 101 and 105) [Jaroensuk 2016]; malfunction (loss of trmJ causes an increased susceptibility to H2O2. Phenotypic analysis of cytotoxicity induced by H2O2 in PA14 wild-type strain, trmJ mutant strain, and the trmJ complementation strain or trmJC, overview. Inactivation of trmJ abolishes Cm, Um, or Am formation in Pseudomonas aeruginosa tRNA) [Jaroensuk 2016]; metabolism (methylation at position 32 of tRNA catalyzed by TrmJ alters oxidative stress response in Pseudomonas aeruginosa) [Jaroensuk 2016]; semi-quantitative real-time PCR analysis of oxyR, katA, katB, katE, ankB and recG transcripts in response to H2O2. Analysis of ribonucleosides by HPLC-coupled tandem quadrupole mass spectrometry [Jaroensuk 2016]; physiological function (PA14 trmJ encodes a tRNA (cytidine(32)/uridine(32)/adenosine(32)-2'-O)-methyltransferase that regulates the expression of oxidative stress response genes. Role of tRNA modifications in the oxidative stress response of prokaryotes. TrmJ is a tRNA:Cm32/Um32/Am32 methyltransferase involved in translational fidelity and the oxidative stress response. TrmJ confers H2O2 resistance in part by upregulating the expression of catalase genes) [Jaroensuk 2016]
Subunits in Pseudomonas aeruginosa: dimer [Jaroensuk 2016]; the free catalytic N-terminal domain of TrmJ shows a 2fold symmetrical dimer with an active site located at the interface between the monomers and a flexible basic loop positioned to bind tRNA, with conformational changes upon binding of the SAM-analogue sinefungin. Analysis of the structure of the N-terminal domain of TrmJ, overview. Residues 166-GKPTKMEK-173 connect the N- to the C-terminal domain of TrmJ in a flexible way in the absence of a tRNA ligand [Jaroensuk 2016]
pH optimum in Pseudomonas aeruginosa: 7.5 (assay at) [Jaroensuk 2016]
Temperature optimum in Pseudomonas aeruginosa: 37 °C (assay at) [Jaroensuk 2016]
Crystal structure in Pseudomonas aeruginosa: recombinant TrmJ-NTD protein, hanging drop vapour diffusion method, mixing of 0.001 ml of 20 mg/ml protein solution with 0.002 ml of reservoir solution containing Bis-Tris propane, pH 6.5, 0.2 M ammonium chloride, 25% w/v PEG 3350, 20°C, or with 0.03 M MgCl2, 0.03 M CaCl2, 20% w/v PEG MME550, 10% w/v PEG 20000, and 0.1 M MOPS/Na-HEPES, pH 7.5, and soaking with 1 mM sinefungin, 20°C, resulting in two different crystal forms, method optimization, X-ray diffraction structure determination and analysis at 1.7 A and 1.8-2.2 A resolution, respectively [Jaroensuk 2016]
Cloning in Pseudomonas aeruginosa: gene trmJ, recombinant expression of His-tagged complete TrmJ protein spanning residues 1-257 (TrmJ) and of His-tagged N-terminal SAM-binding domain, residues 1-167, in Escherichia coli strain BL21(DE3) Rosetta T1R, complementation of a trmJ mutant strain by expression of the endogenous full-length enzyme [Jaroensuk 2016]
Purification in Pseudomonas aeruginosa: recombinant His-tagged complete TrmJ protein spanning residues 1-257 (TrmJ) and His-tagged N-terminal SAM-binding domain, residues 1-167, from Escherichia coli strain BL21(DE3) Rosetta T1R by nickel affinity chromatography and two different steps of gel filtration [Jaroensuk 2016]
Names used in Pseudomonas aeruginosa: 2'-O-tRNA methyltransferase [Jaroensuk 2016]; PA14 14690 [Jaroensuk 2016]; TrmJ [Jaroensuk 2016]; tRNA (cytidine(32)/uridine(32)/adenosine(32)-2'-O)-methyltransferase [Jaroensuk 2016]; tRNA:Cm32/Um32/Am32 methyltransferase [Jaroensuk 2016]

Protein in Escherichia coli K-12 MG1655: trmJ (P0AE01) [Liu 2015]
Natural substrates and products in Escherichia coli K-12 MG1655: bacterial TrmJs recognize substrate tRNAs and specifically catalyze a 2'-O modification at ribose 32. All six Escherichia coli tRNAs with 2'-O-methylated nucleosides at position 32 are substrates of EcTrmJ. The elbow region of tRNA, but not the amino acid acceptor stem, is needed for the methylation reaction. tRNA recognition by EcTrmJ involves the cooperative influences of conserved residues from both the SPOUT and extensional domains, and this process is regulated by the flexible hinge region that connects these two domains [Liu 2015]; S-adenosyl-L-methionine + nucleoside32 in tRNA -> S-adenosyl-L-homocysteine + 2'-O-methylnucleoside32 in tRNA [Liu 2015]
Substrates and products in Escherichia coli K-12 MG1655: S-adenosyl-L-methionine + nucleoside32 in EctRNAfMet1(CAU) -> S-adenosyl-L-homocysteine + 2'-O-methylnucleoside32 in EctRNAfMet1(CAU) [Liu 2015]; S-adenosyl-L-methionine + nucleoside32 in EctRNAfMet2(CAU) -> S-adenosyl-L-homocysteine + 2'-O-methylnucleoside32 in EctRNAfMet2(CAU) [Liu 2015]; S-adenosyl-L-methionine + nucleoside32 in EctRNAGln1(UUG) -> S-adenosyl-L-homocysteine + 2'-O-methylnucleoside32 in EctRNAGln1(UUG) [Liu 2015]

Protein in Pseudomonas aeruginosa UCBPP-PA14: trmJ (A0A0H2ZF87) [Jaroensuk 2016]
Natural substrates and products in Pseudomonas aeruginosa UCBPP-PA14: S-adenosyl-L-methionine + cytidine32 in tRNA -> S-adenosyl-L-homocysteine + 2'-O-methylcytidine32 in tRNA [Jaroensuk 2016]
Substrates and products in Pseudomonas aeruginosa UCBPP-PA14: PA14 TrmJ catalyzes 2'-O-methylation of C, U and A at position 32 in the tRNA anticodon loop. tRNA substrates for reaction with PA14 TrmJ are prepared by in vitro T7 transcription. Substrate specificity, overview. No or poor activity with tRNASer(UGA) and tRNAHis(GUG). Structure analysis of TrmJ-NTD tRNA binding [Jaroensuk 2016]; S-adenosyl-L-methionine + adenine32 in tRNAPro(GGG) -> S-adenosyl-L-homocysteine + 2'-O-methyladenine32 in tRNAPro(GGG) (tRNAPro(GGG) is the most efficient substrate, with methyladenine formation an order of magnitude higher than methyluridine or methylcytidine in other substrates) [Jaroensuk 2016]; S-adenosyl-L-methionine + cytidine32 in tRNAMet(CAU) -> S-adenosyl-L-homocysteine + 2'-O-methylcytisine32 in tRNA [Jaroensuk 2016]; S-adenosyl-L-methionine + cytidine32 in tRNATrp(CCA) -> S-adenosyl-L-homocysteine + 2'-O-methylcytidine32 in tRNATrp(CCA) [Jaroensuk 2016]

Protein in Sulfolobus acidocaldarius: trmJ (Q4JB16) [Somme 2014]
Substrates and products in Sulfolobus acidocaldarius: S-adenosyl-L-methionine + cytidine32 in tRNA -> S-adenosyl-L-homocysteine + 2'-O-methylcytidine32 in tRNA (while the four canonical nucleosides are substrates of the Escherichia coli enzyme at position 32 of tRNA, the archaeal TrmJ can only methylate the ribose of a cytidine) [Somme 2014]
Crystal structure in Sulfolobus acidocaldarius: crystal structure of the catalytic domain [Somme 2014]
Names used in Sulfolobus acidocaldarius: Saci_0621 [Somme 2014]

Protein in Sulfolobus acidocaldarius DSM 639: trmJ (Q4JB16) [Somme 2014]
Substrates and products in Sulfolobus acidocaldarius DSM 639: S-adenosyl-L-methionine + cytidine32 in tRNA -> S-adenosyl-L-homocysteine + 2'-O-methylcytidine32 in tRNA (while the four canonical nucleosides are substrates of the Escherichia coli enzyme at position 32 of tRNA, the archaeal TrmJ can only methylate the ribose of a cytidine) [Somme 2014]

References:
[Purta 2006] Purta, E.; van Vliet, F.; Tkaczuk, K.L.; Dunin-Horkawicz, S.; Mori, H.; Droogmans, L.; Bujnicki, J.M. The yfhQ gene of Escherichia coli encodes a tRNA:Cm32/Um32 methyltransferase (2006), BMC Mol. Biol., 7, 23.
[Somme 2014] Somme, J.; Van Laer, B.; Roovers, M.; Steyaert, J.; Versees, W.; Droogmans, L. Characterization of two homologous 2'-O-methyltransferases showing different specificities for their tRNA substrates (2014), RNA, 20, 1257-1271.
[Liu 2015] Liu, R.J.; Long, T.; Zhou, M.; Zhou, X.L.; Wang, E.D. tRNA recognition by a bacterial tRNA Xm32 modification enzyme from the SPOUT methyltransferase superfamily (2015), Nucleic Acids Res., 43, 7489-7503.
[Jaroensuk 2016] Jaroensuk, J.; Atichartpongkul, S.; Chionh, Y.; Hwa Wong, Y.; Liew, C.; McBee, M.; Thongdee, N.; Prestwich, E.; DeMott, M.; Mongkolsuk, S.; Dedon, P.; Lescar, J.; Fuangthong, M. Methylation at position 32 of tRNA catalyzed by TrmJ alters oxidative stress response in Pseudomonas aeruginosa (2016), Nucleic Acids Res., 44, 10834-10848 .